type 1 fimbriae regulatory protein FimE
KEGG ortholog K07358
Symbol: fimE

Genes in model organisms:
Escherichia coli K-12 MG1655: fimE
